Target: DEAF1
Organism: Homo sapiens
Identifier: O75398
Protein name: Deformed epidermal autoregulatory factor 1 homolog

Regulation collected from pathway and interaction resources:
1. MECP2 (Methyl-CpG-binding protein 2) activates DEAF1 [SIGNOR; PMID 29636529]
2. DEAF1 (Deformed epidermal autoregulatory factor 1 homolog) represses transcription of DEAF1 [ExTRI, GOA; PMID 24726472]
3. Binding partners, no direction known: ASCC2 [HPRD, SPIKE; PMID 16169070]; CDKN2A [InnateDB, Lit-BM-17; PMID 21988832]; CDKN2A [InnateDB, Lit-BM-17; PMID 21988832]; FHL2 [HINT, HuRI, IntAct; PMID 33961781, 32296183]; GSK3A [HINT, IntAct; PMID 20368287, 30824926]; INTS1 [HPRD, SPIKE; PMID 16169070]; NCOR1 [ELM, LMPID; PMID 17560331, 23372760]; NCOR2 [ELM, LMPID; PMID 17560331, 23372760]

Intercellular roles and location: ecm, extracellular, intracellular, secreted